Olfr295 (MGI:MGI:3030129)
Organism: Mus musculus
Type: Gene Ontology causal activity model

Annotated activities:
- Or14c41 acts causally upstream of or within G protein-coupled receptor signaling pathway [sequence alignment: PMID 14611657]
- Or14c41 acts causally upstream of or within sensory perception of smell [sequence alignment: PMID 14611657]
- Or14c41 has olfactory receptor activity [sequence alignment: PMID 14611657]
Other statements:
- Or14c41 (located in membrane) [sequence alignment: PMID 14611657]